DDT (part 1 of 2)
Homo sapiens, Comparative Toxicogenomics Database, MeSH D003634

DDT results in increased expression of mRNA:
- ACTG1P9, CARMN, CORO6, CSKMT, CXCL12, DLX5, DNAJC15, EIF4A2, FABP4, FOS, GAPDHP60, GOLGA8B, KRT18P18, KTN1, LEP, LIMD1-AS1, LPL, MALAT1, MAPK8IP3, MEG3, MIR1226, NEAT1, OGT, PPARG, RABGGTB, RNA5SP336, RPL10AP2, RPL4, RUNX2, SLC2A4, SNHG1, SNHG11, SNHG12, SNHG29, SNHG3, SNHG32, SNHG7, SNORA67, SNORA71A, SNORD101, SNORD113-4, SNORD43, SPARC, SPP1, TAF1D, TMEM107, VMP1, WSB1, XIST (PMID 25014179)
- AKR1B10, GCLC, GCLM, GPAT3, LIF, SLC7A11, SQSTM1, SRXN1 (PMID 26198647)
- ACHE, CXCL8, GSTO1, HMOX1, NFE2L2, NQO1 (PMID 31521043)
- MIR149, MIR1915, MIR193A, MIR638, MIR663A, PDCD4 (PMID 22403704)
- APOE, APP, BACE1, MME, PSEN1 (PMID 35946953)
- CYP1A1, MMP3, PTGS2, VEGFA (PMID 20865247)
- CHRM1, CHRM3, CHRNA1 (PMID 38615785)
- COL1A1, ITGA5, VIM (PMID 22902829)
- LDHA, PDK1, SLC2A1 (PMID 31724279)
- ABCB1, HSPA5 (PMID 15710169)
- CDH2, ITGB1 (PMID 24820114)
- CYP11A1, HSD3B1 (PMID 12858341)
- ABCC2 (PMID 24464585)
- BCL6 (PMID 33728745)
- CYP19A1 (PMID 30817981)
- CYP2B6 (PMID 20686338)
- CYP3A4 (PMID 17035600)
- EEIG1 (PMID 14605097)
- ESR1 (PMID 21295777)
- FOSL1 (PMID 18791200)
- IL6 (PMID 31542660)
- MIR190B (PMID 30421125)
- TNF (PMID 15603917)

DDT results in decreased expression of mRNA:
- C22orf46P, CCND2, DYNLL1P4, EGR1, ELOBP2, GAS5, HGF, IFIT2, IFITM1, KRT34, MCM4, MT2A, MTRNR2L9, PFN1P9, PLAT, PODXL, PTGS1, RNA5SP191, RNA5SP202, RNA5SP481, RNF181, RSAD2, SHCBP1, SNORA15, SNORA38, SNORA38B, SNORA53, SNORA55, SNORA5A, SNORA5C, SNORA80A, SNORA80E, SNORA84, SNORD104, SNORD114-1, SNORD114-23, SNORD114-26, SNORD118, SNORD12, SNORD126, SNORD37, SNORD38A, SNORD41, SNORD42B, SNORD48, SNORD71, SNORD8, TIE1, TMSB10P1, TRI-TAT2-2, MT-TC, MT-TM, MT-TP, TYMS (PMID 25014179)
- MIR15B, MIR16-1, MIR21, MIR27B, MIR342, MIR92B, MIR99B (PMID 22403704)
- AHR, CYP1A1, FGF2, UGT1A6, VEGFA (PMID 31521043)
- AR, CDKN1A, ESR1, KLF4, PGR (PMID 33728745)
- ALB, CDH1 (PMID 22902829)
- HSD17B1 (PMID 12858341)
- IL2 (PMID 16696175)
- KLK3 (PMID 25682698)
- NR1H3 (PMID 34045954)
- RACK1 (PMID 28412309)
- SLC10A1 (PMID 24464585)

DDT results in increased activity of protein:
- CREB1, ELK1, NOTCH1 (PMID 18791200)
- CASP3, CASP7 (PMID 15603917)
- FOS, JUN (PMID 14604893)
- CDK2 (PMID 8927716)
- CREBBP (PMID 22609851)
- CYP19A1 (PMID 30817981)
- ESR1 (PMID 11485867)
- ESR2 (PMID 15064155)
- NR1I2 (PMID 15548381)
- NR1I3 (PMID 28927721)

DDT results in increased expression of protein:
- CHRM1, CHRM3, CHRNA1 (PMID 38615785)
- CTNNB1, FN1, VIM (PMID 22902829)
- CCND1, MYC (PMID 24968063)
- CYP2B6, CYP3A4 (PMID 15548381)
- APP (PMID 24473795)
- FOLH1 (PMID 25682698)
- JUN (PMID 14604893)

DDT results in decreased expression of protein:
- ACTB, ENO1, KRT18, KRT8 (PMID 26186133)
- IL2, NFKB1 (PMID 16696175)
- ABCA1 (PMID 25720399)
- CDH1 (PMID 22902829)
- GJA1 (PMID 8820588)
- NR1H3 (PMID 34045954)
- RACK1 (PMID 28412309)

DDT results in increased phosphorylation of protein:
- ERBB2, MET, STAT1 (PMID 9070211)
- MAPK1, MAPK14, MAPK3 (PMID 14604893)
- GSK3B (PMID 24968063)
- JAK1 (PMID 24820114)
- RB1 (PMID 9049186)

DDT binds to protein:
- AR, PGR (PMID 14579009)
- AHR (PMID 20436506)
- ESR1 (PMID 12676605)
- GPER1 (PMID 17088055)

DDT results in decreased activity of protein:
- IDE (PMID 25720399)
- KCNH2 (PMID 28551711)
- TSHR (PMID 14759065)

DDT metabolite results in decreased activity of protein:
- ABCB1, ABCG2 (PMID 23169446)

DDT affects the localization of protein:
- CTNNB1 (PMID 24968063)
- STAT3 (PMID 24820114)

DDT results in increased methylation of gene:
- IGF1, ZFPM2 (PMID 30822522)

DDT results in decreased phosphorylation of protein:
- MAPK8, MAPK9 (PMID 14604893)

DDT results in increased expression of:
- BACE1 (PMID 25720399)

DDT results in increased secretion of protein:
- IL1B (PMID 27592000)

DDT results in increased expression of mRNA alternative form:
- PKM (PMID 31724279)

DDT affects the expression of mRNA:
- PRLR (PMID 33728745)

DDT analog results in increased activity of protein:
- RXRB (PMID 18207673)

DDT affects the activity of protein:
- RYR1 (PMID 31127943)

DDT results in decreased localization of protein:
- TSHR (PMID 19214582)

Interactions in context:
- DDT inhibits the reaction [T0901317 results in increased expression of ABCA1 protein] (PMID 34045954)
- [indole-3-carbinol co-treated with DDT] results in increased expression of AHR mRNA (PMID 17311112)
- [Hexachlorocyclohexane co-treated with Aldrin co-treated with Dieldrin co-treated with Endrin co-treated with Dichlorodiphenyl Dichloroethylene co-treated with Dichlorodiphenyldichloroethane co-treated with DDT co-treated with Simvastatin] results in decreased expression of ALK mRNA (PMID 28263720)
- DDT inhibits the reaction [Aldosterone results in increased expression of ALPL mRNA] (PMID 29149346)
- DDT results in increased expression of and results in increased cleavage of APP protein mutant form (PMID 25720399)
- DDT results in increased expression of and results in increased secretion of and results in decreased degradation of APP protein modified form (PMID 25720399)
- Tetrodotoxin inhibits the reaction [DDT results in increased expression of APP mRNA] (PMID 35946953)
- [DDT analog co-treated with Hexachlorocyclohexane analog co-treated with Chlorobenzenes co-treated with Mirex co-treated with Polychlorinated Biphenyls co-treated with Chlordan co-treated with Toxaphene co-treated with Hydrocarbons, Chlorinated] inhibits the reaction [Dihydrotestosterone results in increased expression of AR mRNA] (PMID 21295777)
- DDT binds to and results in decreased activity of AR protein (PMID 15483189, 9705896)
- DDT inhibits the reaction [[6-fluorotestosterone co-treated with Norgestrel] binds to and results in increased activity of AR protein] (PMID 33049310)
- DDT inhibits the reaction [Dihydrotestosterone binds to and results in increased activity of AR protein] (PMID 15483189)
- DDT inhibits the reaction [Dihydrotestosterone binds to AR protein] (PMID 14579009)
- DDT inhibits the reaction [Dihydrotestosterone results in increased activity of AR protein] (PMID 26022396)
- DDT inhibits the reaction [Dihydrotestosterone results in increased expression of AR mRNA] (PMID 21295777)
- DDT inhibits the reaction [Metribolone affects the localization of AR protein] (PMID 25682698)
- DDT inhibits the reaction [Metribolone promotes the reaction [AR protein binds to KLK3 promoter]] (PMID 25682698)
- DDT inhibits the reaction [Metribolone results in increased expression of AR protein] (PMID 25682698)
- Dihydrotestosterone inhibits the reaction [DDT results in increased activity of AR protein] (PMID 15064155)
- [DDT results in increased activity of ESR1 protein] which results in increased expression of BCL2 mRNA (PMID 22403704)
- [Hexachlorocyclohexane co-treated with Aldrin co-treated with Dieldrin co-treated with Endrin co-treated with Dichlorodiphenyl Dichloroethylene co-treated with Dichlorodiphenyldichloroethane co-treated with DDT co-treated with Simvastatin] results in decreased expression of BHLHA15 mRNA (PMID 28263720)
- SB 203580 inhibits the reaction [DDT results in increased activity of CASP3 protein] (PMID 15603917)
- SB 203580 inhibits the reaction [DDT results in increased activity of CASP7 protein] (PMID 15603917)
- Acetylcysteine inhibits the reaction [DDT results in increased phosphorylation of CCND1 protein] (PMID 24968063)
- DDT inhibits the reaction [endotoxin, Escherichia coli results in increased expression of CD86 protein] (PMID 28412309)
- Acetylcysteine inhibits the reaction [DDT results in decreased expression of CDH1 mRNA] (PMID 24820114)
- DDT inhibits the reaction [CDH1 protein binds to CTNNB1 protein] (PMID 22902829)
- ruxolitinib inhibits the reaction [DDT results in decreased expression of CDH1 mRNA] (PMID 24820114)
- WP1066 inhibits the reaction [DDT results in decreased expression of CDH1 mRNA] (PMID 24820114)
- Acetylcysteine inhibits the reaction [DDT results in increased expression of CDH2 mRNA] (PMID 24820114)
- ruxolitinib inhibits the reaction [DDT results in increased expression of CDH2 mRNA] (PMID 24820114)
- WP1066 inhibits the reaction [DDT results in increased expression of CDH2 mRNA] (PMID 24820114)
- DDT results in increased phosphorylation of and results in increased activity of CDK2 protein (PMID 9049186)
- Fulvestrant inhibits the reaction [DDT results in increased phosphorylation of and results in increased activity of CDK2 protein] (PMID 9049186)
- DDT inhibits the reaction [S-Nitrosoglutathione results in increased expression of and results in increased stability of CFTR protein] (PMID 14766015)
- DDT inhibits the reaction [CGA protein results in increased abundance of Cyclic AMP] (PMID 33638691)
- DDT inhibits the reaction [CGA protein results in increased secretion of Progesterone] (PMID 33638691)
- DDT promotes the reaction [[CGA protein results in increased activity of FSHR protein] which results in increased abundance of Cyclic AMP] (PMID 26895433)
- Acetylcysteine inhibits the reaction [DDT results in increased expression of and results in decreased phosphorylation of CTNNB1 protein] (PMID 24968063)
- DDT results in increased expression of and results in decreased phosphorylation of CTNNB1 protein (PMID 24968063)
- [DDT results in increased activity of ESR1 protein] which results in increased expression of CTSD mRNA (PMID 22403704)
- DDT inhibits the reaction [endotoxin, Escherichia coli results in increased expression of CXCL8 protein] (PMID 28412309)
- aurapten inhibits the reaction [DDT results in increased expression of CYP1A1 mRNA] (PMID 20865247)
- [indole-3-carbinol co-treated with DDT] results in increased expression of CYP1A1 mRNA (PMID 17311112)
- nobiletin inhibits the reaction [DDT results in increased expression of CYP1A1 mRNA] (PMID 20865247)
- [indole-3-carbinol co-treated with DDT] results in increased expression of CYP1B1 mRNA (PMID 17311112)
- CYP2B6 gene SNP affects the reaction [DDT results in increased abundance of Dichlorodiphenyl Dichloroethylene] (PMID 27839851)
- [CYP2B6 gene SNP affects the susceptibility to DDT] which affects the abundance of Dichlorodiphenyl Dichloroethylene (PMID 27839851)
- [DDT co-treated with Dieldrin] results in increased expression of CYP3A4 mRNA (PMID 25028461)
- [Hexachlorocyclohexane co-treated with Aldrin co-treated with Dieldrin co-treated with Endrin co-treated with Dichlorodiphenyl Dichloroethylene co-treated with Dichlorodiphenyldichloroethane co-treated with DDT co-treated with Simvastatin] results in increased expression of EPHA3 mRNA (PMID 28263720)
- [Hexachlorocyclohexane co-treated with Aldrin co-treated with Dieldrin co-treated with Endrin co-treated with Dichlorodiphenyl Dichloroethylene co-treated with Dichlorodiphenyldichloroethane co-treated with DDT co-treated with Simvastatin] results in increased expression of EPHA8 mRNA (PMID 28263720)
- [DDT analog co-treated with Hexachlorocyclohexane analog co-treated with Chlorobenzenes co-treated with Mirex co-treated with Polychlorinated Biphenyls co-treated with Chlordan co-treated with Toxaphene co-treated with Aldrin co-treated with Dieldrin] results in increased expression of ESR1 mRNA (PMID 21295777)
- DDT binds to and results in increased activity of ESR1 protein (PMID 12676605, 15026083, 16626760)
- [DDT results in increased activity of ESR1 protein] which results in decreased expression of GABRP mRNA (PMID 22403704)
- [DDT results in increased activity of ESR1 protein] which results in decreased expression of GSN mRNA (PMID 22403704)
- [DDT results in increased activity of ESR1 protein] which results in increased expression of PGR mRNA (PMID 22403704)
- [DDT results in increased activity of ESR1 protein] which results in increased expression of SERPINB5 mRNA (PMID 22403704)
- [DDT results in increased activity of ESR1 protein] which results in increased expression of TFF1 mRNA (PMID 22403704)
- [Hexachlorocyclohexane co-treated with DDT] results in increased expression of ESR1 (PMID 16329587)
- DDT binds to and results in increased activity of ESR2 protein (PMID 16626760, 33049310)
- DDT inhibits the reaction [Metribolone results in decreased expression of FOLH1 mRNA] (PMID 25682698)
- DDT inhibits the reaction [Metribolone results in decreased expression of FOLH1 protein] (PMID 25682698)
- DDT promotes the reaction [[FSHB protein results in increased activity of FSHR protein] which results in increased abundance of Cyclic AMP] (PMID 26895433)
- [Hexachlorocyclohexane co-treated with Aldrin co-treated with Dieldrin co-treated with Endrin co-treated with Dichlorodiphenyl Dichloroethylene co-treated with Dichlorodiphenyldichloroethane co-treated with DDT co-treated with Simvastatin] results in decreased expression of GFRA1 mRNA (PMID 28263720)
- [DDT co-treated with 2,4,5,2',4',5'-hexachlorobiphenyl] results in decreased expression of GJA1 protein (PMID 8820588)
- [Hexachlorocyclohexane co-treated with DDT] results in increased expression of GNRH1 (PMID 16329587)
- DDT promotes the reaction [GRB2 protein binds to SOS1 protein] (PMID 9070211)
- Acetylcysteine inhibits the reaction [DDT results in increased phosphorylation of GSK3B protein] (PMID 24968063)
- MT2A protein inhibits the reaction [DDT results in decreased expression of HSD17B1 mRNA] (PMID 12858341)
- DDT affects the reaction [Metribolone results in increased expression of IGF1 mRNA] (PMID 25682698)
- [DDT co-treated with Dichlorodiphenyl Dichloroethylene] results in increased expression of IL4 protein (PMID 12696651)
- 2-(2-amino-3-methoxyphenyl)-4H-1-benzopyran-4-one inhibits the reaction [DDT results in increased expression of and results in increased secretion of IL6 protein] (PMID 31542660)
- DDT results in increased expression of and results in increased secretion of IL6 protein (PMID 31542660)
- Acetylcysteine inhibits the reaction [DDT results in increased expression of ITGB1 mRNA] (PMID 24820114)
- ruxolitinib inhibits the reaction [DDT results in increased expression of ITGB1 mRNA] (PMID 24820114)
- WP1066 inhibits the reaction [DDT results in increased expression of ITGB1 mRNA] (PMID 24820114)
- DDT inhibits the reaction [IYD protein results in increased metabolism of Monoiodotyrosine] (PMID 33352258)
- Acetylcysteine inhibits the reaction [DDT results in increased phosphorylation of JAK1 protein] (PMID 24820114)
- ruxolitinib inhibits the reaction [DDT results in increased phosphorylation of JAK1 protein] (PMID 24820114)
- [Hexachlorocyclohexane co-treated with Aldrin co-treated with Dieldrin co-treated with Endrin co-treated with Dichlorodiphenyl Dichloroethylene co-treated with Dichlorodiphenyldichloroethane co-treated with DDT co-treated with Simvastatin] results in increased expression of KIT mRNA (PMID 28263720)
- DDT inhibits the reaction [Metribolone results in increased expression of KLK3 mRNA] (PMID 25682698)
- DDT inhibits the reaction [Metribolone results in increased expression of KLK3 protein] (PMID 25682698)
- 2-(2-amino-3-methoxyphenyl)-4H-1-benzopyran-4-one inhibits the reaction [DDT results in increased expression of LDHA mRNA] (PMID 31724279)
- Acetylcysteine inhibits the reaction [DDT results in increased expression of LDHA mRNA] (PMID 31724279)
- PKM protein alternative form affects the reaction [DDT results in increased expression of LDHA mRNA] (PMID 31724279)
- DDT inhibits the reaction [LHB protein results in increased abundance of Cyclic AMP] (PMID 33638691)
- DDT inhibits the reaction [LHB protein results in increased secretion of Progesterone] (PMID 33638691)
- [Hexachlorocyclohexane co-treated with Aldrin co-treated with Dieldrin co-treated with Endrin co-treated with Dichlorodiphenyl Dichloroethylene co-treated with Dichlorodiphenyldichloroethane co-treated with DDT co-treated with Simvastatin] results in decreased expression of LRRC2 mRNA (PMID 28263720)
- MAP2K6 protein promotes the reaction [DDT results in increased activity of NOTCH1 protein] (PMID 18791200)
- 2-(2-amino-3-methoxyphenyl)-4H-1-benzopyran-4-one inhibits the reaction [DDT results in increased phosphorylation of MAPK1 protein] (PMID 31724279)
- Acetylcysteine inhibits the reaction [DDT results in increased phosphorylation of MAPK1 protein] (PMID 31724279)
- DDT results in increased phosphorylation of and results in increased activity of MAPK1 protein (PMID 9070211)
- 2-(2-amino-3-methoxyphenyl)-4H-1-benzopyran-4-one inhibits the reaction [DDT results in increased phosphorylation of MAPK3 protein] (PMID 31724279)
- Acetylcysteine inhibits the reaction [DDT results in increased phosphorylation of MAPK3 protein] (PMID 31724279)
- DDT results in increased phosphorylation of and results in increased activity of MAPK3 protein (PMID 9070211)
- [Hexachlorocyclohexane co-treated with Aldrin co-treated with Dieldrin co-treated with Endrin co-treated with Dichlorodiphenyl Dichloroethylene co-treated with Dichlorodiphenyldichloroethane co-treated with DDT co-treated with Simvastatin] results in decreased expression of MERTK mRNA (PMID 28263720)
- 13-hydroxy-10-oxo-11-octadecenoic acid inhibits the reaction [DDT results in increased expression of MMP3 mRNA] (PMID 20865247)
- zerumbone inhibits the reaction [DDT results in increased expression of MMP3 mRNA] (PMID 20865247)
- DDT inhibits the reaction [T0901317 results in increased expression of NR1H3 protein] (PMID 34045954)
- DDT binds to and results in increased activity of NR1I2 protein (PMID 16054614, 20686338, 33049310)
